EC 2.6.1.64: glutamine-phenylpyruvate transaminase (BRENDA) (part 2 of 2)
Reaction: L-glutamine + phenylpyruvate = 2-Oxoglutaramate + L-phenylalanine

Goto, M.; Omi, R.; Miyahara, I.; Hosono, A.; Mizuguchi, H.; Hayashi, H.; Kagamiyama, H.; Hirotsu, K. Crystal structures of glutamine:phenylpyruvate aminotransferase from Thermus thermophilus HB8: induced fit and substrate recognition (2004), J. Biol. Chem., 279, 16518-16525.
Organisms: Thermus thermophilus, Thermus thermophilus HB8 / ATCC 27634 / DSM 579
Subunits: dimer (crystallization data, enzyme belongs to fold type I, aminotransferase subclass Ib) [Thermus thermophilus]
Crystal structure: native form, in complex with 3-phenylpropionate and in complex with 2-keto-gamma-methylthiobutanoate [Thermus thermophilus]

Cooper, A.J.; Pinto, J.T.; Krasnikov, B.F.; Niatsetskaya, Z.V.; Han, Q.; Li, J.; Vauzour, D.; Spencer, J.P. Substrate specificity of human glutamine transaminase K as an aminotransferase and as a cysteine S-conjugate beta-lyase (2008), Arch. Biochem. Biophys., 474, 72-81.
Organisms: Homo sapiens
Protein: recombinant
Substrates and products: 5-S-L-cysteinyl-L-DOPA + 4-(methylsulfanyl)-2-oxobutanoate -> ?; 5-S-L-cysteinyldopamine + 4-(methylsulfanyl)-2-oxobutanoate -> ? (transamination of 5 mM 5-S-Lcysteinyldopamine with 1 mM 4-(methylsulfanyl)-2-oxobutanoateat pH 7.4 is about 0.07% the rate at which the enzyme catalyzes transamination between 20 mM L-phenylalanine and 5 mM alpha-oxo-gamma-methiolbutyrate); L-3-(1-naphthyl)alanine + 4-(methylsulfanyl)-2-oxobutanoate -> ? (about 0.2% the rate exhibited with L-phenylalanine and alpha-oxo-gamma-methiolbutyrate); L-3-(2-naphthyl)alanine + 4-(methylsulfanyl)-2-oxobutanoate -> ? (about 0.5% the rate exhibited with L-phenylalanine and alpha-oxo-gamma-methiolbutyrate); L-DOPA + 4-(methylsulfanyl)-2-oxobutanoate -> ? (about 0.02% the rate exhibited with L-phenylalanine and alpha-oxo-gamma-methiolbutyrate); L-kynurenine + 4-(methylsulfanyl)-2-oxobutanoate -> ? (about 23.6% the rate exhibited with L-phenylalanine and alpha-oxo-gamma-methiolbutyrate); L-phenylalanine + 4-(methylsulfanyl)-2-oxobutanoate -> ?; L-tyrosine + 4-(methylsulfanyl)-2-oxobutanoate -> ? (about 9% the rate exhibited with L-phenylalanine and alpha-oxo-gamma-methiolbutyrate); recombinant human glutamine transaminase K exhibits broad specificity both as an aminotransferase and as a cysteine S-conjugate beta-lyase; phenylpyruvate + L-glutamine -> ? (about 64% the rate exhibited with L-phenylalanine and alpha-oxo-gamma-methiolbutyrate); phenylpyruvate + L-leucine -> ? (about 25% the rate exhibited with L-phenylalanine and alpha-oxo-gamma-methiolbutyrate); phenylpyruvate + L-methionine -> ? (about 30% the rate exhibited with L-phenylalanine and alpha-oxo-gamma-methiolbutyrate); S-(1,1,2,2-tetrafluoroethyl)-L-cysteine + 4-(methylsulfanyl)-2-oxobutanoate -> ? (about 63% the rate exhibited with L-phenylalanine and alpha-oxo-gamma-methiolbutyrate); S-(1,2-dichlorovinyl)-L-cysteine + 4-(methylsulfanyl)-2-oxobutanoate -> ? (about 13% the rate exhibited with L-phenylalanine and alpha-oxo-gamma-methiolbutyrate); Se-methyl-L-selenocysteine + 4-(methylsulfanyl)-2-oxobutanoate -> ?
pH optimum: 9
Names used: glutamine transaminase K; GTK

Bridges, C.C.; Krasnikov, B.F.; Joshee, L.; Pinto, J.T.; Hallen, A.; Li, J.; Zalups, R.K.; Cooper, A.J. New insights into the metabolism of organomercury compounds: mercury-containing cysteine S-conjugates are substrates of human glutamine transaminase K and potent inactivators of cystathionine gamma-lyase (2012), Arch. Biochem. Biophys., 517, 20-29.
Organisms: Homo sapiens
Substrates and products: CH3Hg-S-Cys + phenylpyruvate -> ? + L-phenylalanine; Cys-S-Hg-S-Cys + phenylpyruvate -> ? + L-phenylalanine; L-cystathionine + phenylpyruvate -> S-(2-oxo-2-carboxyethyl)homocysteine + L-phenylalanine; L-cysteine + phenylpyruvate -> 3-mercapto-2-oxopropanoate + L-phenylalanine; L-methionine + phenylpyruvate -> 4-methylsulfanyl-2-oxobutanoate + L-phenylalanine
Inhibitors (-): CH3-S-Hg-homocysteine (50% inhibition at 0.5 mM); CH3Hg-S-Cys (substrate and reversible inhibitor, 50% inhibition at 0.5 mM); Cys-S-Hg-S-Cys (substrate and reversible inhibitor, 37% inhibition at 0.5 mM); homocysteine-S-Hg-S-homocysteine (67% inhibition at 1 mM)

Yang, C.; Stampouloglou, E.; Kingston, N.; Zhang, L.; Monti, S.; Varelas, X. Glutamine-utilizing transaminases are a metabolic vulnerability of TAZ/YAP-activated cancer cells (2018), EMBO Rep., 19, e43577 .
Organisms: Homo sapiens
Protein: GOT1 (P17174)
Natural substrates and products: L-glutamine + phenylpyruvate -> 2-oxoglutaramate + L-phenylalanine
Cofactors: pyridoxal 5'-phosphate
Inhibitors (-): Aminooxyacetate (AOA, the transaminase inhibitor represses cell growth in a TAZ/YAP-dependent manner)
Function: metabolism (glutamine-utilizing transaminases are a metabolic vulnerability of TAZ/YAP-activated cancer cells. Transcriptional regulators TAZ and YAP (TAZ/YAP) promote glutamine dependence in breast cancer cells and activate the expression of glutamine-utilizing transaminases to support cell growth. TAZ/YAP induce glutamic-oxaloacetic transaminase (GOT1) and phosphoserine aminotransferase (PSAT1, EC 2.6.1.52) expression. Transcriptional regulators TAZ/YAP activity positively correlates with transaminase expression in breast cancer patients, while transaminase inhibitor aminooxyacetate (AOA) represses cell growth in a TAZ/YAP-dependent manner. Thus, transamination is a potential vulnerable metabolic requirement for TAZ/YAP-driven breast cancer. TAZ/YAP promote anaplerotic entry of glutamine through transamination)
Expression: down-regulated (GOT1 expression level is reduced in TAZ/YAP siRNA knockout cells. The inhibition of transamination preferentially suppresses those breast cancer cells that express high levels of TAZ/YAP (e.g. MDA-MB-231 and HCC38 cells ), not TAZ/YAP-low-level expressing cell lines (e.g. BT474 and HMT-3522 S1)); up-regulated (transcriptional regulators TAZ and YAP (TAZ/YAP) promote glutamine dependence in breast cancer cells and activate the expression of glutamine-utilizing transaminases to support cell growth. TAZ/YAP induce glutamic-oxaloacetic transaminase (GOT1) and phosphoserine aminotransferase (PSAT1) expression. TAZ and YAP are required for glutamine-utilizing transaminase expression in breast cancer cells)
Source tissue: breast cancer cell (transcriptional regulators TAZ/YAP activity positively correlates with transaminase expression in breast cancer patients); BT-474 cell; HCC-38 cell; HMT-3522 S1 cell; MDA-MB-231 cell
pH optimum: 8.5 (assay at)
Temperature optimum: 37 °C (assay at)
Cloning: quantitative real-time PCR enzyme expression analysis
Purification: native enzyme from rat brain by ultracentrifugation at 220000 x g, followed by ammonium sulfate fractionation, hydropbobic interaction chromatography, anion exchange chromatography, and hydroxyapatite chromatography
Names used: glutamic-oxaloacetic transaminase; GOT1

Bowsher, R.R.; Henry, D.P. Purification, characterization and identification of rat brain cytosolic tyrosine transaminase as glutamine transaminase-K (2020), Neurochem. Int., 133, 104653 .
Organisms: Rattus norvegicus, Rattus norvegicus Wistar
Natural substrates and products: L-glutamine + phenylpyruvate -> 2-oxoglutaramate + L-phenylalanine [Rattus norvegicus, Rattus norvegicus Wistar]
Substrates and products: analysis of the enzyme's substrate and 2-oxoacid cosubstrate specificities. Differentiation of the enzyme activity from tyrosine transaminase, EC 2.6.1.5, detailed overview [Rattus norvegicus, Rattus norvegicus Wistar]
Cofactors: pyridoxal 5'-phosphate [Rattus norvegicus]
Localisation: cytosol [Rattus norvegicus]
Source tissue: brain [Rattus norvegicus]; cerebellum [Rattus norvegicus]; cerebral cortex [Rattus norvegicus]; corpus striatum [Rattus norvegicus]; hypothalamus [Rattus norvegicus]; medulla oblongata [Rattus norvegicus]; midbrain [Rattus norvegicus]; pons [Rattus norvegicus]
pH optimum: 8.5 (assay at) [Rattus norvegicus]
Temperature optimum: 37 °C (assay at) [Rattus norvegicus]
Purification: native enzyme from rat brain by ultracentrifugation at 220000 x g, followed by ammonium sulfate fractionation, hydropbobic interaction chromatography, anion exchange chromatography, and hydroxyapatite chromatography [Rattus norvegicus]
Names used: Gln/phenylpyruvate transaminase [Rattus norvegicus]; glutamine transaminase-K [Rattus norvegicus]; glutamine/phenylpyruvate transaminase [Rattus norvegicus]